# p56(LCK)-CAML complex

Organism: Homo sapiens
Source: CORUM
Purification: coimmunoprecipitation
Reference: PMID 16111633

The results of the authors suggest that CAML interacts with p56Lck to regulate its subcellular localization and timely activation of the kinase in response to TCR induction. They propose that CAML functions to maintain the proper storage of p56Lck to prevent excessive activation and to ensure carefully measured release of the kinase in response to TCR stimulation, thereby facilitating productive T cell activation with less cell death.

Subunits (2):
- CAMLG (calcium modulating ligand): Guided entry of tail-anchored proteins factor CAMLG
- LCK (LCK proto-oncogene, Src family tyrosine kinase): Tyrosine-protein kinase Lck

Functions: cell surface receptor protein tyrosine kinase signaling pathway; T cell differentiation
